MSGN1: pathway-derived functional interactions
Reactome functional interaction network. Organism: Homo sapiens.

MSGN1 acts on [activation, same complex, shared input] HES7.
MSGN1 is functionally linked, without direction, to [same complex, same reaction, shared input] NOTCH1, RBPJ.
MSGN1 is functionally linked, without direction, to [same complex, shared input] CTNNB1, LEF1.
MSGN1 is functionally linked, without direction, to [same reaction] CREBBP, EP300, FGFR1, KAT2B, MAML1, MAML2, MAML3, SNW1, TBXT, WNT3A.